Tubulin beta-3 chain (gene TUBB3, UniProt Q13509, HMDBP02218, locus 16q24.3); also called Tubulin beta-4 chain, Tubulin beta-III

Organism: Homo sapiens
Location: Cytoplasmic
General function: Involved in structural molecule activity
Specific function: Tubulin is the major constituent of microtubules. It binds two moles of GTP, one at an exchangeable site on the beta chain and one at a non-exchangeable site on the alpha-chain. TUBB3 plays a critical role in proper axon guidance and mantainance
Domains: Tubulin (PF00091), Tubulin_C (PF03953)

Associated metabolites
Calcium; Guanosine triphosphate; Ixabepilone (PMID 18378531, 18321240, 18945860)

Gene Ontology
Component: microtubule; protein complex; macromolecular complex
Function: binding; nucleoside-triphosphatase activity; guanyl nucleotide binding; guanyl ribonucleotide binding; gtp binding; structural molecule activity; gtpase activity; nucleotide binding; hydrolase activity, acting on acid anhydrides; hydrolase activity, acting on acid anhydrides, in phosphorus-containing anhydrides; pyrophosphatase activity; purine nucleotide binding; hydrolase activity; catalytic activity
Process: protein polymerization; cellular process; protein complex assembly; microtubule-based movement; microtubule-based process; cellular protein complex assembly; macromolecular complex assembly; cellular component assembly; cellular component organization; cellular component organization or biogenesis

References
PMID 15489334, PMID 19608861, PMID 9473684, PMID 14736079, PMID 19524510, PMID 20074521